XMP + Pyrophosphate = Xanthine + D-5-Phospho-ribosyl 1-diphosphate ( Purine nucleotides and Nucleosides metabolism )

Organism: Homo sapiens
Source: INOH (Pathway Commons 12) MI0036700

Steps:

Reaction 1: Transference
Inputs: D-5-Phospho-ribosyl 1-diphosphate + Xanthine
Outputs: XMP + Pyrophosphate
Reversible.
Takes place in: cell
Catalyst: HPRT1
Where:
  D-5-Phospho-ribosyl 1-diphosphate = 5-O-phosphono-alpha-D-ribofuranosyl diphosphate
  XMP = 5'-xanthylic acid
Follows, from another pathway: Xanthosine + Orthophosphate = Xanthine + D-Ribose 1-phosphate ( Purine nucleotides and Nucleosides metabolism )

Members (1): HPRT1